Enzyme: Lys-Lys/Arg-Xaa endopeptidase
EC 3.4.21.121
Class: Hydrolases > Acting on peptide bonds (peptidases) > Serine endopeptidases
Also called: ASP (Aeromonas sobria)-type peptidase; Aeromonas extracellular serine protease

[Reaction]
  Cleavage of -Lys-Lys! and -Lys-Arg! bonds.

[Comment]
  The enzyme is a serine peptidase, which has been shown to cleave prothrombin and prekallikrein. It hydrolyses the complement component C5 releasing complement component C5a.

[Orthologs]
  Lys-Lys/Arg-Xaa endopeptidase (K20755)

[History]
  EC 3.4.21.121 created 2013

[References]
  Kobayashi H et al. Structural basis for the kexin-like serine protease from Aeromonas sobria as sepsis-causing factor. J Biol Chem 284:27655-63 (2009) PMID:19654332
  Nitta H et al. Activation of prothrombin by ASP, a serine protease released from Aeromonas sobria. FEBS Lett 581:5935-9 (2007) PMID:18067862
  Kobayashi H et al. Cleavage specificity of the serine protease of Aeromonas sobria, a member of the  kexin family of subtilases. FEMS Microbiol Lett 256:165-70 (2006) PMID:16487335
  Imamura T et al. Impaired plasma clottability induction through fibrinogen degradation by ASP, a serine protease released from Aeromonas sobria. FEMS Microbiol Lett 284:35-42 (2008) PMID:18462393
  Nitta H et al. Production of C5a by ASP, a serine protease released from Aeromonas sobria. J Immunol 181:3602-8 (2008) PMID:18714034
